mir-124 predicted interactions with cell cycle and differentiation
Homo sapiens pathway, WikiPathways WP3595
Classified as: regulatory pathway

Schematic of predicted interactions of miR-124 with cell cycle and cell differentiation machinery.

A genomewide miRNA mimic toxicity screen indicates common and selective vulnerabilities of epithelial ovarian cancer cells. miR-124 is selectively toxic, mainly by inducing terminal cell differentiation via its target SIX4.

Steps of the pathway:
- hsa-miR-124a inhibits PTBP (PTBP1)
- hsa-miR-124a inhibits SCP1 (CTDSP1) (inhibited by PTBP (PTBP1))
- hsa-miR-124a inhibits SIX4
- SCP1 (CTDSP1) inhibits Neuronal differentiation
- SIX4 leads to Cell cycle progression
- SIX4 inhibits STRADB
- STRADB leads to KLB1 (STK11)
- KLB1 (STK11) leads to AMPK (PRKAA1)
- AMPK (PRKAA1) leads to Cell polarity and differentiation

Gene products (7): hsa-miR-124a, SIX4, STRADB, STK11, PRKAA1, PTBP1, CTDSP1

References:
- Shields BB et al. (2015) A genome-scale screen reveals context-dependent ovarian cancer sensitivity to miRNA overexpression. Mol Syst Biol. PMID 26655797